A lipid-related gene of Mus musculus (LIPID MAPS Proteome Database).

Similarity: Belongs to the calycin superfamily. Lipocalin family.
GO function: retinol binding (IDA); retinol transporter activity (IMP)
GO process: detection of light stimulus involved in visual perception (IMP); glucose homeostasis (IEA); maintenance of gastrointestinal epithelium (IEA); male gonad development (IMP); positive regulation of insulin secretion (IEA); response to ethanol (IEA); response to insulin (IMP); response to retinoic acid (IEA); retina development in camera-type eye (IMP); retinal metabolic process (IMP); retinol metabolic process (IGI); retinol transport (IMP); spermatogenesis (IMP)
GO component: extracellular space (IEA); extracellular vesicular exosome (IEA); protein complex (IEA)
Domains: Calycin; Calycin-like; Lipocalin; Lipocalin family conserved site; Lipocalin, ApoD type; Lipocalin/cytosolic fatty-acid binding domain; Retinol binding protein/Purpurin

Name of this entry: Rbp4, retinol binding protein 4, plasma (Mus musculus).